HSP90B1: innate immunity interactions
Curated in InnateDB. Organism: Homo sapiens.

ADRB2 interacts with HSP90B1 (physical association). coimmunoprecipitation, epithelial cell, embryonic kidney cell line, PMID 23798571; affinity chromatography technology, PMID 23798571
AIMP1 interacts with HSP90B1 (physical association). coimmunoprecipitation, myeloblast, promyelocytic leukemia cell line, PMID 20510162; affinity chromatography technology, PMID 20510162
HSP90B1 interacts with Cnpy3 (physical association). anti tag coimmunoprecipitation, epithelial cell, embryonic kidney cell line, PMID 20865800
HSP90B1 interacts with ITPR3 (physical association). cross-linking study, kidney cell line, PMID 19147678; anti bait coimmunoprecipitation, kidney cell line, PMID 19147678
HSP90B1 physically interacts with TLR4 (physical interaction). anti tag coimmunoprecipitation, B cell, PMID 11584270
SUGT1 physically interacts with HSP90B1 (physical interaction). solid phase assay, PMID 17466273; coimmunoprecipitation, epithelial cell, cervical cancer cell line, PMID 16501598
TLR1 physically interacts with HSP90B1 (physical interaction). anti tag coimmunoprecipitation, B cell, PMID 11584270
TLR2 physically interacts with HSP90B1 (physical interaction). anti tag coimmunoprecipitation, B cell, PMID 11584270; coimmunoprecipitation, monocyte, Mono-Mac-6 cell, PMID 11584270
Ubiquitination reaction involving HSP90B1 and UBB (ubiquitination reaction). deubiquitinase assay, T cell, T-lymphocyte cell line, PMID 24816145